# Teriparatide acetate (USAN)
KEGG drug D06546
Also called: Teriparatide acetate hydrate; Parathar (TN)

## Properties
- Formula: C181H291N55O51S2. (C2H4O2)x. yH2O

## Efficacy
- Diagnostic (hypocalcemia), Parathyroid hormone receptor agonist

## Targets
- PTH1R

## Pathways of the targets
- Neuroactive ligand-receptor interaction (hsa04080)
- Parathyroid hormone synthesis, secretion and action (hsa04928)
- Endocrine and other factor-regulated calcium reabsorption (hsa04961)

## Class
- Hormonal agent
- DG01661  Parathyroid hormone and parathyroid hormone-related protein analog
- Musculo-skeletal system agent
- DG03232  Osteoporosis agent

## Classification
- Anatomical Therapeutic Chemical (ATC) classification > H SYSTEMIC HORMONAL PREPARATIONS, EXCL. SEX HORMONES AND INSULINS > H05 CALCIUM HOMEOSTASIS > H05A PARATHYROID HORMONES AND ANALOGUES > H05AA Parathyroid hormones and analogues > H05AA02 Teriparatide
- Drug groups > Hormonal agent > DG01661  Parathyroid hormone and parathyroid hormone-related protein analog > DG00512  Teriparatide
- Drug groups > Musculo-skeletal system agent > DG03232  Osteoporosis agent > DG00512  Teriparatide
- Drug classes > Musculo-skeletal system agent > DG03232  Osteoporosis agent
- Target-based classification of drugs > G Protein-coupled receptors > Secretin receptor family > Parathyroid hormone > PTH1R

## Comment
- ATC code: H05AA02
- Chemical structure group: DG00512
- Product (DG00512): D06078<JP/US> D03358<JP> D06546<US>

## Cross-references
- CAS: 99294-94-7
- PubChem: 47208202
